ASRGL1 (Homo sapiens): relations recorded in Recon X
These relations were computed from reaction records, so a cited paper may support only one of the underlying steps.

ASRGL1 catalyses a step that follows the step catalysed by NAGS [PMID 11984834, 12459178, 12594532].
ASRGL1 catalyses a step that precedes the step catalysed by COASY [PMID 175068, 2893372, 3886433, 4347313, 7248316, 11984834 and 1 more]; CPS1 [PMID 6249820, 7248316, 10347186, 11984834, 12853138, 19839645]; GLUD2 [PMID 3368458, 11984834, 12324473]; GOT2 [PMID 6930651, 11984834]; HIBCH [PMID 3888072, 11984834]; SLC25A12 [PMID 11984834, 14598172]; SLC25A13 [PMID 11984834, 14598172].
ASRGL1 controls consumption of L-asparagine [PMID 11984834].
ASRGL1 controls production of L-aspartate(1-) [PMID 11984834, 19839645, 22861376, 22891768, 24768817]; ammonium [PMID 11984834, 19839645].